# Agk, acylglycerol kinase (Rattus norvegicus)

Lipid-related gene in the LIPID MAPS Proteome Database (LMP013608). Gene ID 502749. UniProt D3Z9L0.

Synonyms: RGD1562046;
Alternate names: acylglycerol kinase, mitochondrial;
Map Location: 4q22
KEGG pathways: Glycerolipid metabolism; Metabolic pathways
GO function: ceramide kinase activity (IEA); diacylglycerol kinase activity (IEA); NAD+ kinase activity (IEA)
GO process: ceramide biosynthetic process (IEA); protein kinase C-activating G-protein coupled receptor signaling pathway (IEA)
GO component: membrane (IEA); mitochondrion (IEA)
Domains: ATP-NAD kinase-like domain; Diacylglycerol kinase, catalytic domain